amicoumacin A (cpd38592) in ModelSEED biochemistry

formula C20H30N3O7, charge 1; SMILES CC(C)C[C@H](NC(=O)[C@@H](O)[C@@H](O)[C@@H]([NH3+])CC(N)=O)[C@@H]1Cc2cccc(O)c2C(=O)O1; InChIKey DCPWYLSPIAHJFU-YKRRISCLSA-O

MetaCyc CPD-22562; ChEBI 144858

Formed in:
- H2O + amicoumacin A 2-phosphate => Phosphate + amicoumacin A (rxn48995)
Consumed in:
- ATP + amicoumacin A <=> ADP + H+ + amicoumacin A 2-phosphate (rxn55087)
- H+ + amicoumacin A <=> NH3 + amicoumacin C (rxn58887)
- H2O + amicoumacin A => NH3 + amicoumacin B (rxn59884)